Type: protein
Organism: Homo sapiens

Curated causal relations that act on it:
1. Ub:E2 (complex: E2 conjugating enzyme, Ubiquitin) up-regulates the activity of [this protein] by ubiquitination.
  Evidence (PMID 34199813; Homo sapiens): The ubiquitination process is mediated sequentially by three classes of enzymes consisting of a Ub-activating enzyme E1, a Ub-conjugating enzyme E2, and a Ub ligase E3. Ub is first activated by E1 in an adenosine 5′-triphosphate (ATP)-dependent manner t

Regulated entity: MKRN1
Identifier: Q9UHC7
Protein name: E3 ubiquitin-protein ligase makorin-1